Organism: Salmonella enteritidis

Sub-pathway: chorismate from D-erythrose 4-phosphate and phosphoenolpyruvate
Step 3 of 7: 3-dehydroquinate dehydratase, gene aroD, UniProt Q9RN77, EC 4.2.1.10
  3-dehydroquinate = 3-dehydroshikimate + H2O [RHEA:21096]
  Evidence for the pathway: by sequence model

Pathway: chorismate biosynthesis (metabolic intermediate biosynthesis) in Salmonella enteritidis.
